Reaction: anthranilate (MNXM188) + H2O (WATER) = 2-hydroxylaminobenzoic acid (MNXM3814)
Not balanced or not checked.
Compounds:
- anthranilate (MNXM188; chebi:16567), C7H6NO2, charge -1, SMILES NC1=C(C(=O)[O-])C=CC=C1
- H2O (WATER; mnx:WATER), H2O, charge 0, SMILES [H]O[H]
- 2-hydroxylaminobenzoic acid (MNXM3814; chebi:25618), C7H7NO3, charge 0, SMILES O=C(O)C1=C(NO)C=CC=C1

The same reaction in each source database:
- KEGG: o-Hydroxylaminobenzoate + 2 H+ <=> Anthranilate + H2O
- ModelSEED: 2 H+ + o-Hydroxylaminobenzoate = H2O + Anthranilate

Names: R07734
EC numbers: 1.4.-.-
Source identifiers: KEGG R07734, ModelSEED rxn07548
MetaNetX MNXR111327
